RHEA:30279: hydrogenase (NAD(+), ferredoxin)

Enzyme classification: EC 1.12.1.4, hydrogenase (NAD(+), ferredoxin)
Equation: 2 H2 + 2 oxidized [2Fe-2S]-[ferredoxin] + NAD(+) = 2 reduced [2Fe-2S]-[ferredoxin] + NADH + 3 H(+)
Left side:
- 2 x H2 [dihydrogen]: CHEBI:18276; formula H2, charge 0; SMILES [H][H]
- 2 x oxidized [2Fe-2S]-[ferredoxin]: GENERIC:10000; reactive part [2Fe-2S](2+) (CHEBI:33737)
- NAD(+) [NAD(1−)]: CHEBI:57540; formula C21H26N7O14P2, charge -1; SMILES NC(=O)c1ccc[n+]([C@@H]2O[C@H](COP(=O)([O-])OP(=O)([O-])OC[C@H]3O[C@@H](n4cnc5c(N)ncnc54)[C@H](O)[C@@H]3O)[C@@H](O)[C@H]2O)c1
Right side:
- 2 x reduced [2Fe-2S]-[ferredoxin]: GENERIC:10001; reactive part [2Fe-2S](1+) (CHEBI:33738)
- NADH [NADH(2−)]: CHEBI:57945; formula C21H27N7O14P2, charge -2; SMILES NC(=O)C1=CN([C@@H]2O[C@H](COP(=O)([O-])OP(=O)([O-])OC[C@H]3O[C@@H](n4cnc5c(N)ncnc54)[C@H](O)[C@@H]3O)[C@@H](O)[C@H]2O)C=CC1
- 3 x H(+) [hydron]: CHEBI:15378; formula H, charge 1; SMILES [H+]
Reaction SMILES (left to right): [H][H].[H][H].S1[Fe+]S[Fe+]1.S1[Fe+]S[Fe+]1.NC(=O)C1=CC=C[N+]([C@@H]2O[C@H](COP(=O)([O-])OP(=O)([O-])OC[C@H]3O[C@@H](N4C=NC5=C4N=CN=C5N)[C@H](O)[C@@H]3O)[C@@H](O)[C@H]2O)=C1>>S1[Fe]S[Fe+]1.S1[Fe]S[Fe+]1.NC(=O)C1=CN([C@@H]2O[C@H](COP(=O)([O-])OP(=O)([O-])OC[C@H]3O[C@@H](N4C=NC5=C4N=CN=C5N)[C@H](O)[C@@H]3O)[C@@H](O)[C@H]2O)C=CC1.[H+].[H+].[H+]
Status: approved, chemically balanced.
Gene Ontology function: GO:0102220 hydrogenase activity (NAD+, ferredoxin)
Cross-references: MetaCyc RXN-12215; KEGG R09508

Enzymes curated in Swiss-Prot (3 proteins, 1 organisms):
- Thermotoga maritima (strain ATCC 43589 / DSM 3109 / JCM 10099 / NBRC 100826 / MSB8): hydC, Bifurcating [FeFe] hydrogenase gamma subunit (O52681; physiological direction right-to-left; experimental; PMID:19411328); hydB, Bifurcating [FeFe] hydrogenase beta subunit (O52682; physiological direction right-to-left; experimental; PMID:19411328); hydA, Bifurcating [FeFe] hydrogenase alpha subunit (O52683; physiological direction right-to-left; experimental; PMID:19411328)

Literature: PMID:10482784, PMID:19411328
